MNXR203366: reaction in the MetaNetX namespace

Reaction: a 3'-end 2'-deoxyribonucleotide-DNA (MNXM1090770) + 8-oxo-dGMP (MNXM1371290) = a 3'-end 2'-deoxyribonucleotide-8-oxoguanine-DNA (MNXM1563469) + H2O (WATER)
Not balanced or not checked.
Compounds:
- a 3'-end 2'-deoxyribonucleotide-DNA (MNXM1090770; rheaG:13863)
- 8-oxo-dGMP (MNXM1371290; chebi:63224), C10H12N5O8P, charge -2, SMILES NC1=NC2=C(NC(=O)N2[C@H]2C[C@H](O)[C@@H](COP(=O)([O-])[O-])O2)C(=O)N1
- a 3'-end 2'-deoxyribonucleotide-8-oxoguanine-DNA (MNXM1563469; rheaG:19687)
- H2O (WATER; mnx:WATER), H2O, charge 0, SMILES [H]O[H]

The same reaction in each source database:
- Rhea 81471: a 3'-end 2'-deoxyribonucleotide-8-oxoguanine-DNA + H2O = 8-oxo-dGMP + a 3'-end 2'-deoxyribonucleotide-DNA + H(+)
